Automatic matches of the figure's words to Homo sapiens gene names (unchecked): ACAT1, ACAT2, HMGCS1, HMGCS2, HMGCR, MVK, PMVK, MVD, IDI1, IDI2, MT-TA, FDPS, GGPS1

Caption: The mevalonate pathway is an essential metabolic pathway that uses acetyl-CoA to produce sterols and isoprenoid metabolites that are essential for a broad range of metabolic processes. Genes previously found to be involved in porokeratosis are in bold. Asterisk marks genes in which mutations were found in the present study. Dashed arrows indicate multiple processes.
Paper: Topical cholesterol/lovastatin for the treatment of porokeratosis: a pathogenesis-directed therapy. Lihi Atzmony, et al. J Am Acad Dermatol. ;82(1):123-131. PMC7039698, F1
Pathway figure: Topical cholesterol/lovastatin for the treatment of porokeratosis: a pathogenesis-directed therapy
